MNXR206161: reaction in the MetaNetX namespace

Reaction: nitrazepam [side 1] = nitrazepam [side 2]
Mass and charge balanced. Transport between compartments.
Compounds:
- nitrazepam (MNXM64698; chebi:7581), C15H11N3O3, charge 0, SMILES O=C1CN=C(C2=CC=CC=C2)C2=C(C=CC([N+](=O)[O-])=C2)N1

The same reaction in each source database:
- VMH NZPtex: Nitrazepam, Benzalin, Neozepam [extracellular] => Nitrazepam, Benzalin, Neozepam [periplasm]
- VMH tNZP: Nitrazepam, Benzalin, Neozepam [extracellular] => Nitrazepam, Benzalin, Neozepam [cytosol]
- VMH tNZPpp: Nitrazepam, Benzalin, Neozepam [periplasm] => Nitrazepam, Benzalin, Neozepam [cytosol]
